Relations of Homo sapiens BTG1 in PhosphoSitePlus, through Pathway Commons

BTG1 has its phosphorylation controlled by CDK2 [PMID 9820826, 23186163, 25159151, 27251275].